Zeatin biosynthesis (SABIO-RK pathway)

1. NADP+ + Dihydrozeatin <-> H+ + NADPH + Zeatin
2. UDPglucose + Zeatin <-> UDP + O-beta-D-Glucosylzeatin
3. UDPglucose + trans-Zeatin <-> UDP + trans-Zeatin-7-beta-D-glucoside
   cytokinin 7-beta-glucosyltransferase (EC 2.4.1.118): Arabidopsis thaliana UGT76C1 (Q9FI99), UGT76C2 (Q9FIA0)
   activators (+): 1,4-Dithiothreitol
   inhibitors (-): 3-Isobutyl-1-methylxanthine; Olomoucine
4. UDPxylose + Zeatin <-> UDP + O-beta-D-Xylosylzeatin
   zeatin O-beta-D-xylosyltransferase (EC 2.4.2.40): Phaseolus vulgaris ZOX1 (P56725)
5. O-Acetyl-L-serine + Zeatin <-> Acetate + Lupinate
6. S-Adenosyl-L-methionine + N6-(delta2-Isopentenyl)-adenine <-> 5'-Deoxy-5'-(methylthio)adenosine + Discadenine
7. H2O + Acceptor + N6-(delta2-Isopentenyl)-adenine <-> Adenine + Reduced acceptor + 3-Methylbut-2-enal
   cytokinin dehydrogenase (EC 1.5.99.12): Arabidopsis thaliana CKX1 (O22213), CKX4 (Q9FUJ2), CKX2 (Q9FUJ3), CKX3 (Q9LTS3)
8. AMP + Dimethylallyl diphosphate <-> Diphosphate + N6-(delta2-Isopentenyl)-adenosine 5'-monophosphate
   adenylate dimethylallyltransferase (EC 2.5.1.27): Arabidopsis thaliana IPT1 (Q94ID3); Humulus lupulus AIPT (Q5GHF7)
9. ADP + Dimethylallyl diphosphate <-> Diphosphate + N6-(delta2-Isopentenyl)-adenosine 5'-diphosphate
   adenylate dimethylallyltransferase (EC 2.5.1.27): Humulus lupulus AIPT (Q5GHF7)
10. ATP + Dimethylallyl diphosphate <-> Diphosphate + N6-(delta2-Isopentenyl)-adenosine 5'-triphosphate
   adenylate dimethylallyltransferase (ADP/ATP-dependent) (EC 2.5.1.112): Arabidopsis thaliana IPT4 (Q9SB60)
   adenylate dimethylallyltransferase (EC 2.5.1.27): Humulus lupulus
   cofactors: Mg2+
11. UDP-D-glucose + cis-Zeatin <-> UDP + O-beta-D-Glucopyranosyl-cis-zeatin
   cis-zeatin O-beta-D-glucosyltransferase (EC 2.4.1.215): Zea mays CISZOG2 (Q8RXA5), CISZOG1 (Q93XP7)
12. UDP-D-glucose + Zeatin <-> UDP + O-beta-D-Glucosylzeatin
   trans-zeatin O-beta-D-glucosyltransferase (EC 2.4.1.203): Phaseolus lunatus ZOG1 (Q9ZSK5)
   cofactors: ATP; Magnesium chloride
13. UDP-D-xylose + Zeatin <-> UDP + O-beta-D-Xylosylzeatin
   trans-zeatin O-beta-D-glucosyltransferase (EC 2.4.1.203): Phaseolus lunatus